Scheme of the central carbon metabolism and carotenogenesis in C
CRISPRi-Library-Guided Target Identification for Engineering Carotenoid Production by Corynebacterium glutamicum. Vanessa L. Göttl, et al. Microorganisms. 2021 Apr;9(4):670. PMC8064071, Figure 3

Scheme of the central carbon metabolism and carotenogenesis in C. glutamicum with glycolysis (orange shading), the pentose phosphate pathway (blue shading), the TCA cycle (green shading), as well as the MEP pathway and the carotenogenesis (yellow shading). Gene names are given next to the reactions catalyzed by their gene products. The corresponding gene identifiers can be found in . Essential genes are depicted with a red box. aceA: isocitrate lyase; aceB: malate synthase; aceE: pyruvate dehydrogenase E1 component; ackA: acetate kinase; acn: aconitase; crtB: phytoene synthase; crtB2: phytoene synthase 2; crtE: geranylgeranyl-diphosphate synthase; crtEb: lycopene elongase; crtI: phytoene desaturase; crtI2: phytoene desaturase; crtYe/f: C50 carotenoid epsilon cyclase; cseE: anti-sigma factor E; dxr: 1-deoxy-D-xylulose 5-phosphate reductoisomerase; dxs: 1-deoxyxylulose-5-phosphate synthase; eno: enolase; fba: fructose-1,6-bisphosphate aldolase; fbp: fructose 1,6-bisphosphatase; fum: fumarase; gapA: glyceraldehyde-3-phosphate dehydrogenase A; gltA: citrate synthase; glxR: global transcriptional regulator; gnd: 6-phosphogluconate dehydrogenase; icd: isocitrate dehydrogenase; idi: isopentenyldiphosphate isomerase; idsA: geranylgeranyl diphosphate synthase; ispD: 2-C-methyl-D-erythritol 4-phosphate cytidylyltransferase; ispE: 4-diphosphocytidyl-2-C-methyl-D-erythritol kinase; ispF: 2-C-methyl-D-erythritol 4-phosphate cytidylyltransferase; ispG: 4-hydroxy-3-methylbut-2-en-1-yl diphosphate synthase; ispH: 4-hydroxy-3-methylbut-2-enyl diphosphate reductase; ldh: NAD-dependent L-lactate dehydrogenase; malE: malic enzyme; mdh: malate dehydrogenase; odhA: oxoglutarate dehydrogenase subunit A; odx: oxaloacetate decarboxylase; opcA: glucose-6-phosphate dehydrogenase; pck: phosphoenolpyruvate carboxykinase; pfkA: 6-phosphofructokinase; pgi: glucose-6-phosphate isomerase; pgk: phosphoglycerate kinase; pgl: 6-phosphogluconolactonase; pgm: phosphoglucomutase; ppc: phosphoenolpyruvate carboxylase; pqo: pyruvate quinone oxidoreductase; pta: phosphotransacetylase; ptsG: glucose-specific enzyme II BC component of PTS; pyc: pyruvate carboxylase; pyk: pyruvate kinase; ramB: transcriptional regulator of acetate metabolism A; rpe: ribulose-5-phosphate epimerase; rpi: phosphopentose isomerase; rsdA: anti-sigma factor D; rshA: anti-sigma factor H; sdhABDC: succinate dehydrogenase subunits A, B, C, and D; sigA: sigma factor A; sigB: sigma factor B; sigC: sigma factor C; sigD: sigma factor D; sigE: sigma factor E; sigH: sigma factor H; sigM: sigma factor M; sucCD: succinyl-CoA synthetase beta and alpha subunits; sugR: transcriptional regulators of sugar metabolism; tal: transaldolase; tkt: transketolase; tpi: triosephosphate isomerase; zwf: glucose-6-phosphate 1-dehydrogenase. 1,3-BPGA: 1,3-bisphosphate glycerate; 2-PGA:2-phosphate glycerate; 3-PGA: 3-phosphate glycerate; 6-PGI: 6-phosphogluconolactone; acetyl-P: acetyl-phosphate; CDP-ME: 4-diphosphocytidyl-2-methylerythritol; CDP-MEP: 4-diphosphocytidyl-2-methylerythritol 2-phosphate; DHAP: dihydroxyacetone phosphate; DMAPP: dimethylallyl diphosphate; DXP: 1-deoxy-D-xylulose 5-phosphate synthase; E4P: erythrose-4-phosphate; Frc-1,6-BP: fructose-1,6-bisphosphate; Frc-6-P: fructose-6-phosphate; GAP: glyceraldehyde 3-phosphate; GGPP: geranylgeranyl diphosphate; Glc-6-P: glucose-6-phosphate; Glu6P: 6-phosphogluconate; HMBPP: (E)-4-hydroxy-3-methyl-but-2-enyl diphosphate; IPP: isopentenyl diphosphate; ME-cPP: 2-methylerythritol 2,4-cyclodiphosphate; MEP: 2-methylerythritol 4-phosphate; PEP: phosphoenolpyruvate; R5P: ribose-5-phosphate; Ru5P: ribulose-5-phosphate; S7P: sedoheptulose 7-phosphate;X5P: xylulose-5-phosphate.

Candidate Homo sapiens genes, from OCR of the figure and alias matching: RPE, TKT, KLHL27
